# Embutramide (USAN/INN)
KEGG drug D03984
Also called: Embutane (TN)

[Properties]
Formula: C17H27NO3
Exact mass: 293.1991
Mol weight: 293.40

[Efficacy]
Anesthetic (veterinary)

[Cross-references]
CAS: 15687-14-6
PubChem: 47205967
LigandBox: D03984
NIKKAJI: J9.005K
